MNXR183109: reaction in the MetaNetX namespace

Reaction: UDP + (Gal)4 (GalNAc)1 (Glc)1 (GlcNAc)2 (LFuc)1 (Cer)1 = UDP-alpha-D-galactose + (Gal)3(GalNAc)1(Glc)1(GlcNAc)2(LFuc)1(Cer)1
Not balanced or not checked.
Compounds:
- UDP (MNXM1102128; chebi:58223), C9H11N2O12P2, charge -3, SMILES O=C1C=CN([C@@H]2O[C@H](COP(=O)([O-])OP(=O)([O-])[O-])[C@@H](O)[C@H]2O)C(=O)N1
- (Gal)4 (GalNAc)1 (Glc)1 (GlcNAc)2 (LFuc)1 (Cer)1 (MNXM163981; biggM:galacgalfucgalacglcgal14acglcgalgluside_cho)
- UDP-alpha-D-galactose (MNXM1104754; chebi:66914), C15H22N2O17P2, charge -2, SMILES O=C1C=CN([C@@H]2O[C@H](COP(=O)([O-])OP(=O)([O-])O[C@H]3O[C@H](CO)[C@H](O)[C@H](O)[C@H]3O)[C@@H](O)[C@H]2O)C(=O)N1
- (Gal)3(GalNAc)1(Glc)1(GlcNAc)2(LFuc)1(Cer)1 (MNXM735644; seedM:cpd21558)

The same reaction in each source database:
- ModelSEED rxn39645: UDP-galactose + (Gal)3(GalNAc)1(Glc)1(GlcNAc)2(LFuc)1(Cer)1 = UDP + (Gal)4(GalNAc)1(Glc)1(GlcNAc)2(LFuc)1(Cer)1
